Complex: ELMO1-DOCK1-RAC1 complex
Species: Homo sapiens
Database: CORUM
Description: Dock-ELMO complex functions as an unconventional two-part exchange factor for Rac.
Functions: protein binding; cell migration; Rac protein signal transduction
Cell line: 293T cells
Purification: anti tag coimmunoprecipitation
Reference: PMID 12134158

Subunits (3):
- DOCK1 (dedicator of cytokinesis 1): Dedicator of cytokinesis protein 1
- ELMO1 (engulfment and cell motility 1): Engulfment and cell motility protein 1
- RAC1 (Rac family small GTPase 1): Ras-related C3 botulinum toxin substrate 1
